Curated chemical-gene interactions, Comparative Toxicogenomics Database
Organism: Gallus gallus

Interactions in context:
- the compound inhibits the reaction [[6-fluorotestosterone co-treated with Norgestrel] binds to and results in increased activity of AR protein] (PMID 33049310)
- the compound binds to and results in increased activity of ESR1 protein (PMID 33049310)

Compound: Rosiglitazone (MeSH D000077154)
